ARF2 (SGD:S000002296)
Organism: Saccharomyces cerevisiae S288C
Type: Gene Ontology causal activity model

Annotated activities:
- ARF2 has GTPase activity [direct assay: PMID 8816753]
- ARF2 acts in macroautophagy [mutant phenotype: PMID 20444982]
Other statements:
- ARF2 (located in Golgi apparatus) [high throughput direct assay: PMID 14562095]
- ARF2 (located in cytosol) [high throughput direct assay: PMID 26928762]